Network diagrams with high IPA scores
Small RNA Profiles of Serum-Derived Extracellular Vesicles in the Comorbid Condition of Frailty and Obstructive Pulmonary Disease: An Observational, Cross-Sectional Study. Keiko Doi, et al. Biomolecules. 2025 Dec;15(12). PMC12731022, F4

Network diagrams with high IPA scores. Ingenuity pathway analysis (IPA) of differentially expressed miRNAs in Frail compared to non-frail groups. Top network associated with TGF beta, insulin, and collagen alpha1 signals. Node Colors: Red indicates molecules that are upregulated, with darker red representing more extreme upregulation. Green denotes downregulated molecules, with darker green representing more extreme downregulation. Orange represents the predicted activation of a molecule or process, with darker shades indicating higher confidence. Blue indicates the predicted inhibition, with darker shades representing higher confidence. Edge Types (Predicted Relationships): Orange lines signify the relationships that lead to activation. The blue lines signify the relationships that lead to inhibition. Yellow lines represent findings inconsistent with the predicted state of the downstream molecule. Gray lines indicate relationships in which the effect was not predicted. *: Duplicates-Gene/Protein/Chemical identifiers marked with an asterisk indicate that multiple identifiers in the dataset file map to a single gene/chemical in the Global Molecular Network

Candidate Homo sapiens genes, from OCR of the figure and alias matching: SMAD2, MAP2K1, MAP2, JUN
